PER2: pathway-derived functional interactions
Reactome functional interaction network. Organism: Homo sapiens.

PER2 acts on [catalysis, shared input] RPS27A, UBA52, UBB, UBC.
PER2 inhibits (-) and is acted on by [activation, inhibition, same reaction] NR1D1.
PER2 is acted on by [activation, catalysis, inhibition, same complex, shared input] CLOCK.
PER2 is acted on by [activation, same complex, shared input] CSNK1E.
PER2 is acted on by [activation] CSNK2A1, CSNK2A2, CSNK2B.
PER2 is acted on by [catalysis] ADRM1, CDK5, PSMA1, PSMA2, PSMA3, PSMA4, PSMA5, PSMA6, PSMA7, PSMB1, PSMB2, PSMB3, PSMB4, PSMB5, PSMB6, PSMB7, PSMC1, PSMC2, PSMC3, PSMC4, PSMC5, PSMC6, PSMD1, PSMD11, PSMD12, PSMD13, PSMD14, PSMD2, PSMD3, PSMD6, PSMD7, PSMD8, SEM1.
PER2 is functionally linked, without direction, to [same complex, same reaction, shared input] BMAL1, PER1.
PER2 is functionally linked, without direction, to [same complex, shared input] BTRC, CREBBP, CRY1, CRY2, CSNK1D, CUL1, FBXW11, KMT2A, NONO, PER3, RBX1, SKP1, WDR5.
PER2 is functionally linked, without direction, to [same reaction] DELEC1, TIMELESS.
PER2 is inhibited by (-) [inhibition] PPP1CA, PPP1CB, PPP1CC.